Chronic obstructive pulmonary disease
Key event 2008, AOP-Wiki

Level of organisation: Individual
Upstream events: Pulmonary inflammation; Emphysema; Airway remodeling

Part of:
- Adverse outcome pathway of PM-induced respiratory toxicity (AOP 452, as adverse outcome)